YaTCM: Yet another Traditional Chinese Medicine Database for Drug Discovery. Baiqing Li, et al. Comput Struct Biotechnol J. 2018;16:600-610. PMC6280608

Candidate Homo sapiens genes, from OCR of the figure and alias matching: MAPK10, MAPK13, MAPK12, CXCL3, CXCL8, CXCL10, PLAU, CXCL9, PF4, PPBP, CXCL6, CXCL11, CXCL5, CXCL13, CXCL1, CXCL2, CASP8, MAPK14, MAPK1, MAPK3, MAPK8, MAPK11, MAPK9, GPR162, CXCL14, SAFB, CXCR6, CXCL12, GTF2H5
